A KEGG ortholog group

Functional classification
KEGG Orthology (KO) > Not Included in Pathway or Brite > Unclassified: signaling and cellular processes > Cell growth

This ortholog is inhibitor of KinA.
KEGG ortholog K06351
Symbol: kipI

Genes in model organisms
Bacillus subtilis subsp. subtilis 168: kipI

Cross-references
COG: COG2049

References
Wang L et al. A novel histidine kinase inhibitor regulating development in Bacillus subtilis. Genes Dev 11:2569-79 (1997) PMID:9334321
